Drug group: Anesthetics
KEGG drug group DG02030

[Class]
Neuropsychiatric agent

[Members]
General anesthetics
DG02028  Inhalational anaesthetics
D01772  Ether (JP19/USP)
DG01994  Halogenated hydrocarbons
D00542  Halothane (JP19/USP/INN)
D00543  Enflurane (JP19/USP/INN)
D00545  Isoflurane (JP19/USP/INN)  <JP/US>
D00546  Desflurane (JAN/USP/INN)  <JP/US>
D00547  Sevoflurane (JP19/USAN/INN)  <JP/US>
D00544  Methoxyflurane (USP/INN)
D02812  Aliflurane (USAN/INN)
D04237  Fluroxene (USAN)
D05208  Norflurane (USAN/INN)
D05745  Roflurane (USAN/INN)
D06055  Teflurane (USAN/INN)
D00102  Nitrous oxide (JP19/USP)  <JP/US>
D03841  Nitrous oxide and oxygen
DG02025  Barbiturate anesthetics
DG00789  Methohexital
D04985  Methohexital (USP/INN)
D00712  Methohexital sodium (USP)  <US>
D01071  Hexobarbital (JAN/INN)
DG00790  Thiopental
C07521  Thiopental
D00714  Thiopental sodium (JP19/USP/INN)  <JP>
DG01377  Thiamylal
D06106  Thiamylal
D00713  Thiamylal sodium (JP19)  <JP>
DG02026  Opioid anesthetics
DG00791  Fentanyl
D00320  Fentanyl (JAN/USP/INN)  <JP/US>
D01399  Fentanyl citrate (JP19/USP)  <JP/US>
D10811  Fentanyl hydrochloride (JAN)
DG00792  Alfentanil
D07122  Alfentanil (INN)
D00835  Alfentanil hydrochloride (USP)
DG00793  Sufentanil
D05938  Sufentanil (USAN/INN)
D00845  Sufentanil citrate (USP)  <US>
D02611  Phenoperidine (INN)
DG00794  Anileridine
D02941  Anileridine (USP/INN)
D02942  Anileridine hydrochloride (USP)
DG00795  Remifentanil
D08473  Remifentanil (INN)
D01177  Remifentanil hydrochloride (JAN/USAN)  <JP/US>
D03852  Droperidol and fentanyl citrate
DG00796  Ketamine
D08098  Ketamine (INN)
D00711  Ketamine hydrochloride (JP19/USP)  <JP/US>
D05626  Propanidid (USAN/INN)
D07282  Alfaxalone (INN)
D00548  Etomidate (USP/INN)  <US>
DG00797  Propofol
D00549  Propofol (JAN/USP/INN)  <JP/US>
D04257  Fospropofol disodium (USAN)
DG00798  Hydroxybutyric acid
C00989  4-Hydroxybutanoic acid
D05866  Sodium oxybate (USAN)  <US>
Local anesthetic
DG01674  Esterified local anesthetic
C17723  Metabutethamine
DG00298  Procaine
D08422  Procaine (INN)
D00740  Procaine hydrochloride (JP19/USP)  <JP>
DG00296  Tetracaine
D00551  Tetracaine (USP/INN)
D00741  Tetracaine hydrochloride (JP19/USP)  <US>
DG00800  Chloroprocaine
D07678  Chloroprocaine (INN)
D00732  Chloroprocaine hydrochloride (USP)  <US>
DG00808  Cocaine
D00110  Cocaine (USP)
D02182  Cocaine hydrochloride (JP19/USP)  <US>
DG00379  Aminobenzoic acid
D02456  Aminobenzoic acid (USP)
D00552  Benzocaine (USP/INN); Ethyl aminobenzoate (JP19)  <JP>
D02906  Aminobenzoate potassium (USP)
D02907  Aminobenzoate sodium (USP)
DG01673  Amide type local anesthetic
DG00801  Bupivacaine
D07552  Bupivacaine (USAN/INN)  <US>
D01450  Bupivacaine hydrochloride (USP); Bupivacaine hydrochloride hydrate (JP19)  <JP/US>
DG00196  Lidocaine
D00358  Lidocaine (JP19/USP/INN)  <JP/US>
D02086  Lidocaine hydrochloride (JAN/USP)  <JP/US>
D08127  Lidocaine hydrochloride monohydrate  <JP/US>
DG00802  Mepivacaine
D08181  Mepivacaine (INN)
D00738  Mepivacaine hydrochloride (JP19/USP)  <JP/US>
DG00803  Prilocaine
D00553  Prilocaine (USP/INN); Propitocaine (JAN)
D01243  Prilocaine hydrochloride (USP); Propitocaine hydrochloride (JAN)  <US>
D07284  Butanilicaine (INN)
DG00297  Dibucaine
D00733  Dibucaine (USP); Cinchocaine (INN)
D02220  Dibucaine hydrochloride (JP19/USP)
DG00804  Etidocaine
D04095  Etidocaine (USAN/INN)
D00737  Etidocaine hydrochloride
DG00805  Articaine
D07468  Articaine (INN)
D02991  Articaine hydrochloride (JAN/USP)
DG00806  Ropivacaine
D08490  Ropivacaine (INN)
D04048  Ropivacaine hydrochloride (USP); Ropivacaine hydrochloride hydrate (JAN)  <JP/US>
DG00807  Levobupivacaine
D08116  Levobupivacaine (INN)
D01287  Levobupivacaine hydrochloride (JAN/USAN)  <JP>
DG00299  Oxetacaine
D01152  Oxethazaine (JP19/USAN); Oxetacaine (INN)  <JP>
D08311  Oxetacaine hydrochloride
DG01546  Trimecaine
D08640  Trimecaine (INN)
D08641  Trimecaine hydrochloride
D01878  Tolycaine hydrochloride (JAN)
D03719  Dexivacaine (USAN/INN)
D05665  Pyrrocaine (USAN/INN)
D05743  Rodocaine (USAN)
D04088  Ethyl chloride (USP)
DG00809  Dyclonine
D07881  Dyclonine (INN)
D00735  Dyclonine hydrochloride (USP)  <US>
DG00301  Phenol
D00033  Phenol (JP19/USP); Liquefied phenol (JP19); Phenol for disinfection (JP19)  <JP>
D06534  Phenolated water (JP19); Phenolated water for disinfection (JP19)  <JP>
D00250  Capsaicin (JAN/USP)  <US>
DG00392  Oxybuprocaine
D08319  Oxybuprocaine (INN)
D01768  Benoxinate hydrochloride (USP); Oxybuprocaine hydrochloride (JP19)  <JP>
DG01145  Proxymetacaine
D08448  Proxymetacaine (INN)
D02098  Proparacaine hydrochloride (USP)  <US>
D01967  p-Butylaminobenzoyldiethylaminoethyl hydrochloride (USAN); Diethylaminoethyl p-butylaminobenzoate hydrochloride (JAN)
